# p-Menth-8-ene-1,2-diol
KEGG compound C18020
Also called: 1-Methyl-4-(1-methylethenyl)-1,2-cyclohexanediol; Menth-8-ene-1,2-diol

Properties
  Formula: C10H18O2
  Exact mass: 170.1307
  Mol weight: 170.2487

Reactions
  p-Menth-8-ene-1,2-diol + NAD+ <=> 1-Hydroxy-p-menth-8-en-2-one + NADH + H+ (R08919, EC 1.1.1.297)

Classification
  Lipids > PR  Prenol lipids > PR01 Isoprenoids > PR0102 C10 isoprenoids (monoterpenes) > PR010209 Menthane monoterpenoids

Cross-references
  CAS: 1946-00-5
  PubChem: 96024240
  ChEBI: 17219
  KNApSAcK: C00010924
  NIKKAJI: J199.764E
